glutathione-peroxide redox reactions (MetaCyc pathway; reactions matched in BKMS-react)

- glutathione-disulfide reductase (EC 1.8.1.7) [Homo sapiens GSR; Mus musculus Gsr; Saccharomyces cerevisiae S288C GLR1; Escherichia coli K-12 gor; Arabidopsis thaliana At3g24170, EMB2360]; thioredoxin-disulfide reductase (EC 1.8.1.9) [Homo sapiens SELENOT, TXNRD1, TXNRD2, TXNRD3; Mus musculus Selenot, Txnrd1, Txnrd2, Txnrd3; Saccharomyces cerevisiae S288C TRR1, TRR2; Escherichia coli K-12 trxB; Arabidopsis thaliana NTR1, NTR2, NTRC; Bacillus subtilis subsp. subtilis str. 168 trxB]; thioredoxin glutathione reductase (EC 1.8.1.B1); protein-disulfide reductase (glutathione) (EC 1.8.4.2) [Homo sapiens DNAJC10, TXNDC12; Mus musculus Dnajc10, Txndc12]: 2 glutathione + NADP+ = glutathione disulfide + NADPH + H+
   note: natural substrates
   ids: KEGG R00115; MetaCyc GLUTATHIONE-REDUCT-NADPH-RXN; SABIO-RK 695; BRENDA BR37011
- phospholipid-hydroperoxide glutathione peroxidase (EC 1.11.1.12) [Homo sapiens GPX1, GPX2, GPX4, GSTA1, GSTA2; Mus musculus Gpx1, Gpx2, Gpx4, Gsta1, Gsta2; Arabidopsis thaliana GPX1, GPX6]: 2 glutathione + a hydroperoxy-fatty-acyl-[lipid] = glutathione disulfide + a hydroxy-fatty-acyl-[lipid] + H2O
   note: natural substrates, generic
   ids: MetaCyc 1.11.1.12-RXN; BRENDA BR37014
- glutathione-dependent peroxiredoxin (EC 1.11.1.27) [Homo sapiens CP, PRDX6; Mus musculus Cp, Prdx6; Saccharomyces cerevisiae S288C PRX1]; glutathione peroxidase (EC 1.11.1.9) [Homo sapiens CP, GPX1, GPX2, GPX3, GPX4, GPX6; Mus musculus Cp, Gpx1, Gpx2, Gpx3, Gpx4, Gpx6; Saccharomyces cerevisiae S288C GRX1, GRX2, GPX1, URE2; Escherichia coli K-12 btuE; Arabidopsis thaliana GPX2, GPX3, GPX4, GPX5, GPX7, GPX8]: 2 glutathione + H2O2 = glutathione disulfide + 2 H2O
   note: natural substrates
   ids: KEGG R00274; MetaCyc GLUTATHIONE-PEROXIDASE-RXN; SABIO-RK 376; BRENDA BR37185
Gene names in square brackets are Swiss-Prot proteins with that EC number.